carboxyguanidine deiminase
Rhea reaction RHEA:87279

Enzyme classification: EC 3.5.1.140, carboxyguanidine deiminase
Equation: carboxyguanidin + H2O = urea-1-carboxylate + NH4(+)
Participants:
- carboxyguanidin [carboxyguanidine zwitterion]: CHEBI:747605; formula C2H5N3O2, charge 0
- H2O [water]: CHEBI:15377; formula H2O, charge 0; SMILES O
- urea-1-carboxylate: CHEBI:15832; formula C2H3N2O3, charge -1; SMILES NC(=O)NC(=O)[O-]
- NH4(+) [ammonium]: CHEBI:28938; formula H4N, charge 1; SMILES [NH4+]
Status: approved, chemically balanced.
Cross-references: MetaCyc RXN-25389; KEGG R13628

Literature: PMID:32786413
